A compound

Properties
- Formula: C27H45NO3
- Exact mass: 431.3399
- Mol weight: 431.65

Name of this compound: Zhebeinine
KEGG compound C17881

Cross-references
- CAS: 135636-54-3
- PubChem: 103061382
- ChEBI: 81366
- KNApSAcK: C00029262
